Reaction: 1D-myo-inositol 1-phosphate (MNXM1364687) + Dag hs 16 0 20 4 (MNXM146134) = Pail hs 16 0 20 4 (MNXM147536) + H2O (WATER)
Not balanced or not checked.
Compounds:
- 1D-myo-inositol 1-phosphate (MNXM1364687; chebi:58433), C6H11O9P, charge -2, SMILES O=P([O-])([O-])O[C@@H]1[C@H](O)[C@H](O)[C@@H](O)[C@H](O)[C@H]1O
- Dag hs 16 0 20 4 (MNXM146134; biggM:dag_hs_16_0_20_4)
- Pail hs 16 0 20 4 (MNXM147536; biggM:pail_hs_16_0_20_4)
- H2O (WATER; mnx:WATER), H2O, charge 0, SMILES [H]O[H]

The same reaction in each source database:
- BiGG: H+ + 1D-myo-Inositol 1-phosphate + Dag hs 16 0 20 4[c] = H2O H2O + Pail hs 16 0 20 4[c]

Names: PIPLC 16 0 20 4

Source identifiers: BiGG PIPLC_16_0_20_4
MetaNetX MNXR102856
